# Luscan-Lumish syndrome
KEGG disease H02444
Category: Congenital malformation

Luscan-Lumish syndrome is an overgrowth condition caused by mutations in SETD2. It is characterised by macrocephaly, intellectual disability, speech delay, and behavioral problems.

Genes:
  SETD2 (SET domain containing 2, histone lysine methyltransferase)

Classification:
  Human diseases in ICD-11 classification > 20 Developmental anomalies > Multiple developmental anomalies or syndromes > LD2C  Overgrowth syndromes

Cross-references:
  ICD-11: LD2C
  OMIM: 616831

References:
  Lumish HS et al. Brief Report: SETD2 Mutation in a Child with Autism, Intellectual Disabilities and Epilepsy. J Autism Dev Disord 45:3764-70 (2015) doi:10.1007/s10803-015-2484-8
  Luscan A et al. Mutations in SETD2 cause a novel overgrowth condition. J Med Genet 51:512-7 (2014) doi:10.1136/jmedgenet-2014-102402
